Pathway figure: Differential gene expression of EGFR pathway proteins in TPC1-deficient MEF cells compared with wild-type cellsColor code indicates gradual changes in expression
Paper: Two-pore channels affect EGF receptor signaling by receptor trafficking and expression. Thomas Müller, et al. iScience. 2021 Feb 19;24(2):102099. PMC7887427, F7
Possible Homo sapiens genes, matched automatically to the figure's text: SHC1, GRB2, MUC1, SOS1, CBL, CTNNB1, CDH1, EGFR, VAV1, NCK1, STAT1, JAK1, JAK2, RAF1, RAC1, SRC, PAK1, PDK1, MAP3K1, CDC42, RHO, STAT3, AKT1, AKT2, XIAP, MTOR, MDM2, RPS6KB1, MAP2K4, MAP2K7, IKBKE, ELK1, NRAS, HRAS, KRAS, MRAS, PIK3C2B, CAMK1, CAMK2D, CAMK2G, PIK3R1, PIK3R5

Caption: Differential gene expression of EGFR pathway proteins in TPC1-deficient MEF cells compared with wild-type cellsColor code indicates gradual changes in expression. Upregulated genes are displayed in red and downregulated genes are displayed in blue color. Genes that show no significant differential expression (q > 0.05) in RNA-seq of TPC1-KO versus wild-type MEF cells are shown in white (fold change 1, no difference). Figure was adopted from ).
